MNXR101171: Lysophospholipase L2 (acyltransferase, 2-acyl-glycerophosphoethanolamine, n-C14:1)

Reaction: glycerophosphatidylethanolamine + Acyl phosphatidylglycerol (n-C14:1) = Phosphatidylglycerol (ditetradec-7-enoyl, n-C14:1) + 2-Acyl-sn-glycero-3-phosphoethanolamine (n-C14:1)
Mass and charge balanced.

The same reaction in each source database:
- BiGG LPLIPAL2ATE141 (Lysophospholipase L2 (acyltransferase, 2-acyl-glycerophosphoethanolamine, n-C14:1)): Acyl phosphatidylglycerol (n-C14:1) + Sn-Glycero-3-phosphoethanolamine = 2-Acyl-sn-glycero-3-phosphoethanolamine (n-C14:1) + Phosphatidylglycerol (ditetradec-7-enoyl, n-C14:1)
